Automatic matches of the figure's words to Homo sapiens gene names (unchecked): TLR3, MAVS, TYK2, JAK1, TRAF3, MYD88, STAT2, TRAF6, STAT1, TOMM70, IRAK1, IRAK4, TAB2, TAB1, TBK1, IRF9, IRF7, IRF3, TNF

Caption: The pathway begins with the recognition of viral double-stranded RNA (dsRNA) by RIG-I-like receptors, including RIG-I and MDA-5, triggering a cascade of immune responses. Activation of MAVS (mitochondrial antiviral signalling protein) leads to downstream signalling involving MyD88, IRAK1/4, and NAP1, resulting in the activation of transcription factors such as IRF3, IRF7, IRF9, and NF-κB subunits (p50/65). This activation promotes the production of interferons (via IFNAR1 signalling) and interferon-stimulated genes (ISGs), critical for antiviral responses. The figure also highlights SARS-CoV-2 protein inhibitors, including non-structural proteins (NSPs) and open reading frames (ORFs), which interfere with various signalling components, such as MAVS and IRF pathways, to suppress immune activation. Additionally, key molecules like angiotensin-converting enzyme 2 (ACE2), neuropilin 1 (NRP1), and receptor-interacting serine/threonine kinase 1 (IkB) kinases (IKKα/β/γ/ɛ) are illustrated, emphasizing their roles in the pathway
Paper: Innate immunity, therapeutic targets and monoclonal antibodies in SARS-CoV-2 infection. Mubashir Nazir, et al. PeerJ. 2025;13(NA). PMC12184675, F4
Pathway figure: Depiction of the innate immune signalling pathway, focusing on RIG-I/MDA-5/MAVS and their inhibition by SARS-CoV-2 proteins
